4'-Hydroxyflavanone
KEGG compound C14241
Also called: 2,3-Dihydro-2-(4-hydroxyphenyl)-4H-1-benzopyran-4-one

Properties
- Formula: C15H12O3
- Exact mass: 240.0786
- Mol weight: 240.25

Classification
- Lipids > PK  Polyketides > PK12 Flavonoids > PK1214 Flavanones

Cross-references
- CAS: 6515-37-3
- PubChem: 7847051
- NIKKAJI: J285.123G
